CTP biosynthesis via de novo pathway in Actinobacillus pleuropneumoniae serotype 5b (strain L20)

Class: Pyrimidine metabolism

Sub-pathway: UDP from UMP (UMPK route)
Step 1 of 1: Uridylate kinase, gene pyrH (APL_0569), UniProt A3MZT5, EC 2.7.4.22
  UMP + ATP = UDP + ADP [RHEA:24400]
  Regulation: Allosterically activated by GTP. Inhibited by UTP.
  Location: Cytoplasm
  Evidence for the pathway: by sequence model

Sub-pathway: CTP from UDP
Step 2 of 2: CTP synthase, gene pyrG (APL_0136), UniProt A3MYK8, EC 6.3.4.2
  UTP + L-glutamine + ATP + H2O = CTP + L-glutamate + ADP + phosphate + 2 H(+) [RHEA:26426]
  L-glutamine + H2O = L-glutamate + NH4(+) [RHEA:15889]
  UTP + NH4(+) + ATP = CTP + ADP + phosphate + 2 H(+) [RHEA:16597]
  Regulation: Allosterically activated by GTP, when glutamine is the substrate; GTP has no effect on the reaction when ammonia is the substrate. The allosteric effector GTP functions by stabilizing the protein conformation that binds the tetrahedral intermediate(s) formed during glutamine hydrolysis. Inhibited by the product CTP, via allosteric rather than competitive inhibition.
  Function: Catalyzes the ATP-dependent amination of UTP to CTP with either L-glutamine or ammonia as the source of nitrogen. Regulates intracellular CTP levels through interactions with the four ribonucleotide triphosphates.
  Evidence for the pathway: by sequence model
